MBP (myelin basic protein)
Signalling relations curated in SPIKE. Organism: Homo sapiens.

Upstream: FOXM1 regulates (effect not stated) MBP by transcription regulation [Devine-Beach 1990, PMID 1696259]
Upstream: SOX10 activates (+) MBP by transcription regulation [Wei 2004, PMID 15523643] [Stolt 2002, PMID 11799060] [Li 2007, PMID 18160645]
Interacts with: PBK [PMID 10779557]; BMP2K (IP) [PMID 16713569]; PRMT5 (IP) [PMID 16713569]; STK16 (IP) [PMID 16713569]; MKNK1 (IP) [PMID 16713569]; DYRK1B (IP) [PMID 16713569]; TLK2 (IP) [PMID 16713569]; PLP1 (IP) [PMID 16713569]; MAG (IP) [PMID 16713569]; CLK1 (IP) [PMID 16713569]; MAPK1 [PMID 17255944]; MAPKAPK5 (IP) [PMID 16713569]; ATXN1 (IP) [PMID 16713569]; APTX (IP) [PMID 16713569]; RAN (IP) [PMID 16713569]; STK39 (IP) [PMID 16713569]; STK4 (IP) [PMID 16713569]; APP (Y2H) [PMID 17145710]; TRPM7 (IP) [PMID 16713569]; MAPK13 (IP) [PMID 16713569]; NEK9 (IP) [PMID 16713569]; MMP7 (IP) [PMID 16713569]; CTDSP1 (IP) [PMID 16713569]; HLA-DRA (IP) [PMID 16713569]; ATN1 (IP) [PMID 16713569]